SEPTIN7P3 (Homo sapiens): relations recorded in Comparative Toxicogenomics Database

SEPTIN7P3 is affected by aristolochic acid A [PMID 33212167].